# Kdo2-lipid IVA lauroyltransferase/acyltransferase
KEGG ortholog K02517
Symbol: lpxL, htrB
EC: 2.3.1.241, 2.3.1.-

Reactions catalysed:
* Dodecanoyl-[acyl-carrier protein] + KDO2-lipid IVA <=> Lauroyl-KDO2-lipid IV(A) + Acyl-carrier protein (R05146)
* Octadecanoyl-[acyl-carrier protein] + H. pylori KDO2-lipid IVA <=> Stearoyl-KDO2-lipid IVA + Acyl-carrier protein (R12193)

Pathways:
* Lipopolysaccharide biosynthesis (map00540)
* Metabolic pathways (map01100)

Modules:
* KDO2-lipid A biosynthesis, Raetz pathway, LpxL-LpxM type (M00060)
* KDO2-lipid A biosynthesis, Raetz pathway, non-LpxL-LpxM type (M00866)

Functional classification:
* KEGG Orthology (KO) > Brite Hierarchies > Protein families: metabolism > Lipopolysaccharide biosynthesis proteins
* Enzymes > 2. Transferases > 2.3  Acyltransferases > 2.3.1  Transferring groups other than aminoacyl groups > 2.3.1.241  Kdo2-lipid IVA acyltransferase
* Lipopolysaccharide biosynthesis proteins > Lipid A

Genes in model organisms:
* Escherichia coli K-12 MG1655: lpxL

Cross-references:
* COG: COG1560

References:
* Six DA et al. Purification and mutagenesis of LpxL, the lauroyltransferase of Escherichia coli lipid A biosynthesis. Biochemistry 47:8623-37 (2008) doi:10.1021/bi800873n
